Olfr1419 (MGI:MGI:3031253)
Organism: Mus musculus
Type: Gene Ontology causal activity model

Annotated activities:
- Or10q3 acts causally upstream of or within sensory perception of smell [sequence alignment: PMID 14611657]
- Or10q3 acts causally upstream of or within G protein-coupled receptor signaling pathway [sequence alignment: PMID 14611657]
- Or10q3 has olfactory receptor activity [sequence alignment: PMID 14611657]
Other statements:
- Or10q3 (located in membrane) [sequence alignment: PMID 14611657]